Pathway: AMP biosynthesis via de novo pathway
Organism: Saccharomyces cerevisiae (strain JAY291) (Baker's yeast)

Class: Purine metabolism

Sub-pathway: AMP from IMP
Step 1 of 2: Adenylosuccinate synthetase, gene ADE12, UniProt C7GPD7, EC 6.3.4.4
  IMP + L-aspartate + GTP = N(6)-(1,2-dicarboxyethyl)-AMP + GDP + phosphate + 2 H(+) [RHEA:15753]
  Cofactors: Mg(2+)
  Location: Cytoplasm
  Function: Plays an important role in the de novo pathway and in the salvage pathway of purine nucleotide biosynthesis. Catalyzes the first committed step in the biosynthesis of AMP from IMP (By similarity).
  Evidence for the pathway: by sequence model
